Regulon: ArgR regulon
Species: Mycobacterium smegmatis str. MC2 155
Database: RegPrecise 3
Biological process: Arginine biosynthesis
Effector: Arginine
Regulator family: ArgR
Regulator locus tag: MSMEG_3771
Regulog: ArgR - Mycobacteriaceae
Regulator type: Transcription factor
Regulation mode: repressor (activator)
Size: 8 genes in 1 operons
Method: comparative genomics reconstruction; positions are relative to the first gene's start codon

Regulated operons:
Operon argC-argJ-argB-argD-argF-argR-argG-argH
  Site: TATGCATAAAAATGCAAA at -27 (score 5.7)
  argC (MSMEG_3776): N-acetyl-gamma-glutamyl-phosphate reductase (EC 1.2.1.38)
  argJ (MSMEG_3775): Glutamate N-acetyltransferase (EC 2.3.1.35) / N-acetylglutamate synthase (EC 2.3.1.1)
  argB (MSMEG_3774): Acetylglutamate kinase (EC 2.7.2.8)
  argD (MSMEG_3773): Acetylornithine aminotransferase (EC 2.6.1.11)
  argF (MSMEG_3772): Ornithine carbamoyltransferase (EC 2.1.3.3)
  argR (MSMEG_3771): Arginine metabolism transcriptional regulator ArgR, ArgR family
  argG (MSMEG_3770): Argininosuccinate synthase (EC 6.3.4.5)
  argH (MSMEG_3769): Argininosuccinate lyase (EC 4.3.2.1)
